Organism: Homo sapiens
Assembly: Heterotrimer

Components:
1. IL36R (Interleukin-1 receptor-like 2, UniProt Q9HB29), 1 copy
2. IL1RAP (Interleukin-1 receptor accessory protein, UniProt Q9NPH3), 1 copy
3. IL36B processed chain (Interleukin-36 beta, UniProt Q9NZH7-PRO_0000153646), 1 copy

EC: 3.2.2.6
Rhea reactions: RHEA:16301
Reactome: R-HSA-8848318
Evidence: biological system reconstruction evidence based on inference from background scientific knowledge used in manual assertion (ECO:0005547)
References: PMID 21965679, PMID 34365521, PMID 31736959, PMID 31191535, PMID 35679693

Complex: Interleukin-36B receptor ligand complex
Complex Portal accession: CPX-10340
Also called: IL36B-IL36R-IL1RAP complex; IL1H2-IL1RL2-C3orf13 complex; IL1F8-IL1RRP2-IL1R3 complex

Proinflammatory cytokine-receptor complex involved in immune cell activation, driving T helper 1 responses, and inducing inflammatory responses at barrier sites such as the skin, lungs and intestines. The complex is formed in a two-step process where IL36B first binds to IL1RL2, and the intermediary binary complex recruits IL1RAP. The ternary complex formation brings TIR domains of the receptors together which recruit MyD88 (Q99836). This activates NFKB and MAPK signalling. Both IL36RN (Q9UBH0) and IL1F10 (Q8WWZ1) play a role inhibiting IL36 function by binding to IL1RL2, preventing recruitment of IL1RAP. Dysregulation of IL36 cytokines is associated with inflammatory diseases such as inflammatory bowel disease (IBD), rheumatoid and psoriatic arthritis, and various inflammatory and infectious skin disorders.

Properties: Synthesised as inactive precursors, proteolytic processing involving specific N-terminal deletions mediated by neutrophil-derived cathepsin G (P08311), elastase (P08246), or proteinase-3 is required to activate IL36 agonists IL36A (Q9UHA7), IL36B and IL36G (Q9NZH8) as well as the antagonist IL36RN (Q9UBH0). Truncated IL36B binding to IL1RL2 activates the receptor component promoting the recruitment of IL1RAP and formation of the complete complex.

Gene Ontology: receptor complex (GO:0043235); cytokine receptor activity (GO:0004896); positive regulation of cytokine production involved in inflammatory response (GO:1900017)